A lipid-related gene of Rattus norvegicus (LIPID MAPS Proteome Database).

Similarity: Contains patatin domain
GO process: lipid metabolic process (IEA)
Domains: Acyl transferase/acyl hydrolase/lysophospholipase; Patatin/Phospholipase A2-related

The entry described above is Pnpla5, patatin-like phospholipase domain containing 5 (Rattus norvegicus).